EC 3.4.22.30: Caricain (BRENDA)
Reaction: hydrolysis of proteins with broad specificity for peptide bonds, similar to those of papain and chymopapain
Class: Hydrolases > Acting on peptide bonds (peptidases) > Cysteine endopeptidases
Synonyms: More, Papaya peptidase A, Papaya peptidase II, Papaya proteinase OMEGA, Papaya proteinase III, Papaya proteinase 3, Proteinase omega, Proteinase, papaya A, Papaya proteinase A, Proteinase, papaya, III, Chymopapain S, PpOmega, PPIII, caricain, procaricain

Protein:
- Carica papaya [Sumner 1993a, Goodenough 1987a, Brocklehurst 1984, Polgar 1984, Brocklehurst 1985, Barrett 1985, Dubois 1988, Zucker 1985, Baines 1982, Goodenough 1987b, Baines 1986, Schack 1984a, Schack 1984b, Sumner 1993b, Topham 1991, Kaarsholm 1983, Reid 2001, Pinitglang 1997, Noble 1997, Khan 1998, Lopez-Arenas 1999, Azarkan 2003, Huet 2006, Azarkan 2006, Cornell 2011]
- commercial chymopapain; Carica papaya [Polgar 1981, Robinson 1975]
- isoform caricain II; Carica papaya [Liu 2005]
- purified enzyme; Carica papaya [Noble 2000]
- P10056; Carica papaya [Ikeuchi 1998, Cornell 2009, Buddrick 2015]
- P10056 (var. Zhonghuang); Carica papaya [Liu 2018]

Reaction and mechanism:
- hydrolysis of proteins with broad specificity for peptide bonds, similar to those of papain and chymopapain (Asp158 is not involved in ionization and catalytic competence); Carica papaya [Noble 1997]
- hydrolysis of proteins with broad specificity for peptide bonds, similar to those of papain and chymopapain (mechanism); Carica papaya [Pinitglang 1997, Lopez-Arenas 1999, Ikeuchi 1998]
- hydrolysis of proteins with broad specificity for peptide bonds, similar to those of papain and chymopapain (mechanism, Asp158 is involved in catalysis); Carica papaya [Noble 2000]
- hydrolysis of proteins with broad specificity for peptide bonds, similar to those of papain and chymopapain (residue E50 is part of the electrostatic switch required for catalytic activity, mechanism, possible role of D158); Carica papaya [Khan 1998]

Natural substrates and products:
- Gliadin + H2O -> ?; Carica papaya [Buddrick 2015]
- gliadin + H2O -> fragments of gliadin; Carica papaya [Cornell 2009]
- protein + H2O -> peptides; Carica papaya [Noble 2000, Reid 2001, Pinitglang 1997, Noble 1997, Khan 1998, Lopez-Arenas 1999, Ikeuchi 1998, Azarkan 2003]

Substrates and products:
- Albumin + H2O -> ? (low activity); Carica papaya [Zucker 1985]
- alpha-N-benzoyl-L-arginine 4-nitroanilide + H2O -> alpha-N-benzoyl-L-arginine + 4-nitroaniline; Carica papaya [Noble 2000]
- azocasein + H2O -> ?; Carica papaya [Zucker 1985]
- Benzyloxycarbonyl-Gly 4-nitrophenyl ester + H2O -> ?; Carica papaya [Schack 1984a, Schack 1984b]
- benzyloxycarbonyl-Lys nitrophenyl ester + H2O -> ?; Carica papaya [Baines 1986, Schack 1984a]
- Benzyloxycarbonyl-Phe-Arg 4-methylcoumarin 7-amide + H2O -> ?; Carica papaya [Zucker 1985]
- Bovine nasal cartilage + H2O -> ?; Carica papaya [Zucker 1985]
- casein + H2O -> ? (beta-casein); Carica papaya [Goodenough 1987a]
- casein + H2O -> ? (isoform caricain II, twofold activity on casein compared to caricain); Carica papaya [Liu 2005]
- casein + H2O -> ? (less active than papain); Carica papaya [Goodenough 1987a, Robinson 1975]
- Gliadin + H2O -> ? (a rat liver lysosome assay is used to monitor the extent of detoxification of a gliadin digest by caricain. Pre-incubating the gliadin digest for different durations with caricain allows the kinetics of the detoxification process to be studied. A significant degree of protection (80%) of the lysosomes is achieved with 1.7% w/w of caricain on substrate after incubation for 2 h at 37 °C. The detoxification follows first-order kinetics with a rate constant of 0.00017/sec); Carica papaya [Cornell 2011]
- hide powder azure + H2O -> ?; Carica papaya [Goodenough 1987a]
- Hippuric acid 4-nitrophenyl ester + H2O -> ?; Carica papaya [Schack 1984a]
- N-acetyl-Phe-Gly methylthionoester + H2O -> ? (synthetic chromogenic substrate, reaction mechanism, computer modeling of intermediate formation); Carica papaya [Reid 2001]
- N-Benzoyl-Arg 4-nitroanilide + H2O -> ?; Carica papaya [Sumner 1993a, Baines 1986, Sumner 1993b, Topham 1991]
- N-Benzoyl-Arg 4-nitroanilide + H2O -> ? (less active than papain); Carica papaya [Robinson 1975]
- N-Benzoyl-Arg amide + H2O -> ? (less active than papain); Carica papaya [Robinson 1975]
- N-Benzoyl-L-Arg ethyl ester + H2O -> ?; Carica papaya [Polgar 1981, Baines 1982]
- N-Benzoyl-L-Arg ethyl ester + H2O -> ? (less active than papain); Carica papaya [Robinson 1975]
- N-benzoyl-L-arginine ethyl ester + H2O -> N-benzoyl-L-arginine + ethanol (isoform caricain II, low activity); Carica papaya [Liu 2005]
- N-tosyl-L-Arg methyl ester + H2O -> N-tosyl-L-Arg + methanol (less active than papain); Carica papaya [Robinson 1975]
- Nalpha-benzoyl-L-Arg-4-nitroanilide + H2O -> Nalpha-benzoyl-L-Arg + 4-nitroaniline; Carica papaya [Buddrick 2015]
- pyr-Glu-Phe-Leu-4-nitroanilide + H2O -> pyr-Glu-Phe-Leu + 4-nitroaniline; Carica papaya [Ikeuchi 1998]
- Succinyl-albumin + H2O -> ?; Carica papaya [Zucker 1985]

Activators (+):
- thiol group (enzyme contains 1 thiol group per molecule, this thiol group is essential for catalytic activity); Carica papaya [Baines 1982]

Inhibitors (-):
- Benzyloxycarbonyl-Phe-Arg 4-methylcoumarin 7-amide (competitive to succinyl-albumin); Carica papaya [Zucker 1985]
- Gly-Gly(O-benzyl)Tyr-Arg (competitive, affinity is dependent on ionic strength and always lower than that of papain); Carica papaya [Schack 1984b]
- imidazole; Carica papaya [Cornell 2011]
- iodoacetamide; Carica papaya [Lopez-Arenas 1999]
- phenylmethylsulfonyl fluoride (weak inhibition); Carica papaya [Cornell 2011]
- Succinyl-albumin (competitive to benzyloxycarbonyl-Phe-Arg 4-methylcoumarin 7-amide); Carica papaya [Zucker 1985]
- trans-epoxysuccinyl-L-leucylamido-(4-guanidino)butane (i.e. E-64, irreversible, active site-directed); Carica papaya [Ikeuchi 1998]

KM:
- kcat/Km ratio; Carica papaya [Sumner 1993b]
- kcat/Km ratio (pH-dependence of); Carica papaya [Schack 1984a]
- kinetic analysis; Carica papaya [Sumner 1993b, Topham 1991]
- kinetics; Carica papaya [Noble 2000, Noble 1997, Lopez-Arenas 1999]
- kinetics of the reaction with substrate N-acetyl-Phe-Gly methylthionoester; Carica papaya [Reid 2001]
- kinetics of wild-type and D158N mutant; Carica papaya [Khan 1998]
- kinetics, pH-dependence; Carica papaya [Pinitglang 1997]
- 0.000096 mM for Succinyl-albumin; Carica papaya [Zucker 1985]
- 0.0067 mM for Benzyloxycarbonyl-Phe-Arg 4-methylcoumarin 7-amide; Carica papaya [Zucker 1985]
- 0.009 mM for N-Benzyloxycarbonyl-Gly 4-nitrophenyl ester; Carica papaya [Schack 1984b]
- 0.028 mM for benzyloxycarbonyl-Lys nitrophenyl ester (pH 5.9); Carica papaya [Baines 1986]
- 0.035 mM for benzyloxycarbonyl-Lys nitrophenyl ester; Carica papaya [Baines 1986]
- 16 mM for benzoyl-DL-Arg 4-nitroanilide (pH 9.2); Carica papaya [Baines 1986]
- 18 mM for benzoyl-DL-Arg 4-nitroanilide (pH 4.0); Carica papaya [Baines 1986]

kcat:
- pH-dependence of kcat/Km ratio; Carica papaya [Schack 1984a]
- 0.14 s-1 for benzoyl-DL-Arg 4-nitroanilide (pH 4.0); Carica papaya [Baines 1986]
- 0.15 s-1 for benzoyl-DL-Arg 4-nitroanilide (pH 9.2); Carica papaya [Baines 1986]
- 16.7 s-1 for N-Benzyloxycarbonyl-Gly 4-nitrophenyl ester; Carica papaya [Schack 1984b]
- 2.6 s-1 for Succinyl-albumin; Carica papaya [Zucker 1985]
- 49 s-1 for benzyloxycarbonyl-Lys nitrophenyl ester (pH 5.3 and 5.9); Carica papaya [Baines 1986]
- 7.1 s-1 for Benzyloxycarbonyl-Phe-Arg 4-methylcoumarin 7-amide; Carica papaya [Zucker 1985]

Function:
- evolution (all four major papain-like cysteine proteases (PLCPs) purified from papaya latex, including papain, chymopapain, glycyl endopeptidase and caricain, are grouped into the lineage-specific expansion branch in the subfamily III of papain-like cysteine proteases (PLCPs). Tandem duplications play the dominant role in affecting copy number of PLCPs in plants. Significant variations in size of the PLCP subfamilies among species may reflect genetic adaptation of plant species to different environments. The lineage-specific expansion of papaya PLCPs of subfamily III might have been promoted by the continuous reciprocal selective effects of herbivore attack and plant defense. Phylogenetic analysis, conserved domain identification, gene duplication analysis, and chromosomal distribution of PLCPs, overview); Carica papaya [Liu 2018]
- metabolism (papain-like cysteine proteases (PLCPs), a large group of cysteine proteases structurally related to papain, play important roles in plant development, senescence, and defense responses); Carica papaya [Liu 2018]

Localisation:
- extracellular; Carica papaya [Azarkan 2003, Liu 2018]

Source tissue:
- gene expression patterns of the papaya PLCP genes in different tissues are assessed by transcriptome sequencing and quantitative RT-PCR. Most of the papaya PLCP genes of subfamily III are expressed at high levels in leaf and green fruit tissues; Carica papaya [Liu 2018]
- fruit (green fruit skin has the highest enzyme content, ripening decreases the enzyme level); Carica papaya [Liu 2018]
- latex; Carica papaya [Polgar 1981, Sumner 1993a, Goodenough 1987a, Brocklehurst 1984, Polgar 1984, Barrett 1985, Zucker 1985, Baines 1982, Robinson 1975, Goodenough 1987b, Baines 1986, Schack 1984a, Schack 1984b, Sumner 1993b, Topham 1991, Kaarsholm 1983, Azarkan 2003, Cornell 2009, Buddrick 2015]
- latex (Papaya latex is usually harvested from fruit skin of green papaya fruits by mechanical wounding); Carica papaya [Liu 2018]
- latex (estimated as a fraction of papaya latex); Carica papaya [Cornell 2009]
- latex (fruit); Carica papaya [Dubois 1988]
- latex (latex from ripe and unripe fruit. Repeated wounding results in either accumulation or activation of enzyme as well as papain, chymopapain and more cysteine proteases); Carica papaya [Azarkan 2006]
- latex non-fruit; Carica papaya [Brocklehurst 1985]
- leaf; Carica papaya [Liu 2018]

Post-translational modification:
- enzyme is synthesized as inactive proenzyme, and rapidly converted to the active from within 2 min after wounding of the plant; Carica papaya [Azarkan 2003]

Variants:
- D158N (altered ionization kinetics required for catalysis); Carica papaya [Khan 1998]
- D158N (site-directed mutagenesis, reduced activity at pH 6.8); Carica papaya [Ikeuchi 1998]
- E50A (site-directed mutagenesis, reduced activity at pH 6.8); Carica papaya [Ikeuchi 1998]
- E50A/D158N (site-directed mutagenesis, reduced activity at pH 6.8); Carica papaya [Ikeuchi 1998]

Subunits:
- transition state structure; Carica papaya [Lopez-Arenas 1999]
- x * 18800, purified from enzyme solution. Protein lacks the N-terminal 41 residues of enzyme, disulfide bond C22-C63 is opened; Carica papaya [Liu 2005]
- monomer (1 * 24000, Carica papaya, SDS-PAGE); Carica papaya [Goodenough 1987a, Robinson 1975]

Molecular weight:
- primary structure; Carica papaya [Dubois 1988]
- three-dimensional structure deduced by knowledge-based modelling and active-centre characteristics determined by two-hydronic-state reactivity probe kinetics and kinetics of catalysis; Carica papaya [Topham 1991]
- 18800 Da (x * 18800, purified from enzyme solution. Protein lacks the N-terminal 41 residues of enzyme, disulfide bond C22-C63 is opened); Carica papaya [Liu 2005]
- 23500 Da; Carica papaya [Azarkan 2003]
- 24000 Da (1 * 24000, Carica papaya, SDS-PAGE); Carica papaya [Goodenough 1987a]
- 24000 Da (Carica papaya, sedimentation equilibrium centrifugation); Carica papaya [Robinson 1975]
- 40000 Da (procaricain, fractions are estimated from plots of Kav against molecular weight using dextran blue, human gamma-globulin, bovine serum albumin and trypsin inhibitor as standards, mass spectrometric analysis of trypsin-digested fractions from chromatography are carried out by liquid chromatography/electrospray quadrupole time-of-flight mass spectrometry in positive mode); Carica papaya [Cornell 2009]

pH optimum:
- pH profile; Carica papaya [Noble 2000, Lopez-Arenas 1999]
- pH profiles of wild-type and mutant enzymes; Carica papaya [Ikeuchi 1998]
- pI: 11.0; Carica papaya [Goodenough 1987a]
- papaya peptidase A is an enzyme of extreme basicity and has a higher isoelectric point than any of the other enzymes in papaya latex; Carica papaya [Kaarsholm 1983]
- 6.8; Carica papaya [Ikeuchi 1998]
- 6.8 (enzyme is dissolved in phosphate buffer and used with a suspension of lysosomes in 0.154 mol/l sodium chloride); Carica papaya [Cornell 2009]

pH range:
- 3-9.5; Carica papaya [Ikeuchi 1998]

Temperature optimum:
- determination of minimum energy conformation, interaction of ionized and un-ionized side chains of Asp158 and their microenvironment; Carica papaya [Noble 2000]
- thermal transition state determination; Carica papaya [Lopez-Arenas 1999]
- 25 °C (assay at); Carica papaya [Noble 2000, Ikeuchi 1998]
- 37 °C (assay at); Carica papaya [Cornell 2011]

pH stability:
- 2-3 (enzyme undergoes conformational transition that instantaneously converts the native form into a molten globule state and is completely irreversible); Carica papaya [Huet 2006]

Thermal stability:
- denaturation occurs as a non two-state process, via an intermediate structure, thermodynamic characteristics; Carica papaya [Sumner 1993a]
- thermal denaturing kinetics, autolysis during denaturation is prevented by irreversible blockage of the active-site thiol with idoacetamide; Carica papaya [Lopez-Arenas 1999]
- 85 °C (heat stability of caricain up to 85°C); Carica papaya [Cornell 2009]

Storage:
- 4°C, preparation of the mercury derivative of fully active papaya peptidase A, 50fold molar excess of DTT, 30 days stable; Carica papaya [Schack 1984b]

Cloning:
- genotyping using the peptidase_C1 domain, phylogenetic analysis and tree, quantitative real-time PCR enzyme expression analysis; Carica papaya [Liu 2018]
- overexpression of wild-type and mutant enzymes in Escherichia coli BL21(DE3); Carica papaya [Ikeuchi 1998]

Purification:
- CM Sephadex C-50 column chromatography; Carica papaya [Buddrick 2015]
- enzyme is semi-purified with from latex crude extracts by ion exchange chromatography on a CM Sephadex column C-50 and gel filtration; Carica papaya [Cornell 2009]
- native enzyme from latex; Carica papaya [Liu 2018]
- recombinant wild-type and mutant enzymes from Escherichia coli, to homogeneity; Carica papaya [Ikeuchi 1998]
- to homogeneity; Carica papaya [Lopez-Arenas 1999]
- to homogeneity, several ligands possible for affinity chromatography are presented, fractionation on hydrophobic and cation-exchange supports, overview; Carica papaya [Azarkan 2003]
- with monoclonal antibodies; Carica papaya [Goodenough 1987b]

Renaturation:
- recombinant wild-type and mutant enzymes from inclusion bodies after overexpression in scherichia coli; Carica papaya [Ikeuchi 1998]

Application:
- drug development (caricain would be suitable for enzyme therapy in gluten intolerance and appears to have synergistic action with porcine intestinal extracts, potential for enzyme therapy in coeliac disease); Carica papaya [Cornell 2009]
- food industry (the enzyme detoxifies gliadin in wheat dough); Carica papaya [Buddrick 2015]
- nutrition (at low pH, enzyme undergoes conformational transition leading to instability and rapid degradation by pepsin. To be effective in gut after oral administration, enzyme needs to be protected against acid denaturation and degradation); Carica papaya [Huet 2006]

Names used:
- names and numbers of papaya proteinases; Carica papaya [Barrett 1985]
- problems of classification of papaya latex proteinases; Carica papaya [Polgar 1984]
- caricain; Carica papaya [Cornell 2009, Cornell 2011]
- Papaya proteinase III (UniProt); Carica papaya [Liu 2018]
- Papaya proteinase OMEGA; Carica papaya [Noble 2000, Reid 2001, Khan 1998, Cornell 2009]
- procaricain; Carica papaya [Cornell 2009]

References:
[Polgar 1981] Polgar, L. Isolation of highly active papaya peptidases A and B from commercial chymopapain (1981), Biochim. Biophys. Acta, 658, 262-269.
[Sumner 1993a] Sumner, I.G.; Harris, G.W.; Taylor, M.A.J.; Pickersgill, R.W.; Owen, A.J.; Goodenough, P.W. Factors effecting the thermostability of cysteine proteinases from Carica papaya (1993), Eur. J. Biochem., 214, 129-134.
[Goodenough 1987a] Goodenough, P.E.; Owen, J. Chromatographic and electrophoretic analyses of papaya proteinases (1987), Phytochemistry, 26, 75-79.
[Brocklehurst 1984] Brocklehurst, K.; Baines, B.S.; Salih, E.; Hatzoulis, C. Chymopapain S is chymopapain A (1984), Biochem. J., 221, 553-554.
[Polgar 1984] Polgar, L. Problems of classification of papaya latex proteinases (1984), Biochem. J., 221, 555-556.
[Brocklehurst 1985] Brocklehurst, K.; Salih, E.; McKee, R.; Smith, H. Fresh non-fruit latex of Carica papaya contains papain, multiple forms of chymopapain A and papaya proteinase omega (1985), Biochem. J., 228, 525-527.
[Barrett 1985] Barrett, A.J.; Buttle, D.J. Names and numbers of papaya proteinases (1985), Biochem. J., 228, 527.
[Dubois 1988] Dubois, T.; Kleinschmidt, T.; Schnek, A.G.; Looze, Y.; Braunitzer, G. The thiol proteinases from the latex of Carica papaya L. II. The primary structure of proteinase omega (1988), Biol. Chem. Hoppe-Seyler, 369, 741-754.
[Zucker 1985] Zucker, S.; Buttle, D.J.; Nicklin, M.J.H.; Barrett, A.J. The proteolytic activities of chymopapain, papain, and papaya proteinase III (1985), Biochim. Biophys. Acta, 828, 196-204.
[Baines 1982] Baines, B.S.; Brocklehurst, K. Characterization of papaya peptidase A as a cysteine proteinase of Carica papaya L. with active-centre properties that differ from those of papain by using 2,2-dipyridyl disulphide and 4-chloro-7-nitrobenzofurazan as reactivity probes. Use of two-protonic-state electrophiles in the identification of catalytic-site thiol groups (1982), Biochem. J., 205, 205-211.
[Robinson 1975] Robinson, G.W. Isolation and characterization of papaya peptidase A from commercial chymopapain (1975), Biochemistry, 14, 3695-3700.
[Goodenough 1987b] Goodenough, P.W.; Owen, J. Papaya proteinases separated by novel means have been used to generate monoclonal antibodies (1987), Biochem. Soc. Trans., 15, 264-265.
[Baines 1986] Baines, B.S.; Brocklehurst, K.; Carey, P.R.; Jarvis, M.; Salih, E.; Storer, A.C. Chymopapain A. Purification and investigation by covalent chromatography and characterization by two-protonic-state reactivity-probe kinetics, steady-state kinetics and resonance Raman spectroscopy of some dithioacyl derivatives (1986), Biochem. J., 233, 119-129.
[Schack 1984a] Schack, P.; Kaarsholm, N.C. Absence in papaya peptidase A catalyzed hydrolyses of a pKa apprx. 4 present in papain-catalyzed hydrolyses (1984), Biochemistry, 23, 631-635.
[Schack 1984b] Schack, P.; Kaarsholm, N.C. Subsite differences between the active centres of papaya peptidase A and papain as revealed by affinity chromatography. Purification of papaya peptidase A by ionic-strength-dependent affinity adsorption on an immobilized peptide inhibitor of papain (1984), Biochem. J., 219, 727-733.
[Sumner 1993b] Sumner, I.G.; Vaughan, A.; Eisenthal, R.; Pickersgill, R.W.; Owen, A.J.; Goodenough, P.W. Kinetic analysis of papaya proteinase omega (1993), Biochim. Biophys. Acta, 1164, 243-251.
[Topham 1991] Topham, C.M.; Salih, E.; Frazao, C.; Kowlessur, D.; Overington, J.P.; Thomas, M.; Brocklehurst, S.M.; Patel, M.; Thomas, E.W.; Brocklehurst, K. Structure-function relationships in the cysteine proteinases actinidin, papain and papaya proteinase omega. Three-dimensional structure of papaya proteinase omega deduced by knowledge-based modelling and active-centre characteristics determined by two-hydronic-state reactivity probe kinetics and kinetics of catalysis (1991), Biochem. J., 280, 79-92.
[Kaarsholm 1983] Kaarsholm, N.C.; Schack, P. Characterization of papaya peptidase A as an enzyme of extreme basicity (1983), Acta Chem. Scand. B, 37, 607-611.
[Noble 2000] Noble, M.A.; Gul, S.; Verma, C.S.; Brocklehurst, K. Ionization characteristics and chemical influences of aspartic acid residue 158 of papain and caricain determined by structure-related kinetic and computational techniques: multiple electrostatic modulators of active-centre chemistry (2000), Biochem. J., 351, 723-733.
[Reid 2001] Reid, J.D.; Hussain, S.; Sreedharan, S.K.; Bailey, T.S.F.; Pinitglang, S.; Thomas, E.W.; Verma, C.S.; Brocklehurst, K. Variation in aspects of cysteine proteinase catalytic mechanism deduced by spectroscopic observation of dithioester intermediates, kinetic analysis and molecular dynamics simulations (2001), Biochem. J., 357, 343-352.
[Pinitglang 1997] Pinitglang, S.; Patel, M.; Noble, M.; Sreedharan, S.K.; Verma, C.; Thomas, E.W.; Brocklehurst, K. Effects of the quality of the P2-S2 hydrophobic contacts on the catalytic activities of papain, caricain and ficin and their generation by electrostatic switches (1997), Biochem. Soc. Trans., 25, 88S.
[Noble 1997] Noble, M.; Abramson, D.; Verma, C.; Brocklehurst, K. Evidence that the carboxy groups of Asp158 in papain and caricain have abnormally low pKa values and thus do not contribute the key ionizations with pKa 4 that generate catalytic competence (1997), Biochem. Soc. Trans., 25, 90S.
[Khan 1998] Khan, A.; Connerton, I.F.; Cummings, N.J.; Hussain, S.; Noble, M.A.; Taylor, M.A.J.; Thomas, E.W.; Verma, C.; Brocklehurst, K. The kinetically influential ionizations of caricain D158N revealed by using 4,4'-dipyrimidyl disulfide as a reactivity probe (1998), Biochem. Soc. Trans., 26, S172.
[Lopez-Arenas 1999] Lopez-Arenas, L.; Solis-Mendiola, S.; Hernandez-Arana, A. Estimating the degree of expansion in the transition state for protein unfolding: analysis of the pH dependence of the rate constant for caricain denaturation (1999), Biochemistry, 38, 15936-15943.
[Ikeuchi 1998] Ikeuchi, Y.; Katerelos, N.A.; Goodenough, P.W. The enhancing of a cysteine proteinase activity at acidic pH by protein engineering, the role of glutamic 50 in the enzyme mechanism of caricain (1998), FEBS Lett., 437, 91-96.
[Azarkan 2003] Azarkan, M.; El Moussaoui, A.; van Wuytswinkel, D.; Dehon, G.; Looze, Y. Fractionation and purification of the enzymes stored in the latex of Carica papaya (2003), J. Chromatogr. B, 790, 229-238.
[Huet 2006] Huet, J.; Looze, Y.; Bartik, K.; Raussens, V.; Wintjens, R.; Boussard, P. Structural characterization of the papaya cysteine proteinases at low pH (2006), Biochem. Biophys. Res. Commun., 341, 620-626.
[Azarkan 2006] Azarkan, M.; Dibiani, R.; Baulard, C.; Baeyens-Volant, D. Effects of mechanical wounding on Carica papaya cysteine endopeptidases accumulation and activity (2006), Int. J. Biol. Macromol., 38, 216-224.
[Liu 2005] Liu, W.; Ye, W.; Wang, Z.; Chao, H.; Lian, J. Preparation and characterization of a truncated caricain lacking 41 residues from the N-terminal (2005), Protein J., 24, 243-251.
[Cornell 2009] Cornell, H.J.; Doherty, W.; Stelmasiak, T. Papaya latex enzymes capable of detoxification of gliadin (2009), Amino Acids, 38, 155-165.
[Cornell 2011] Cornell, H.; Stelmasiak, T. Caricain: A basis for enzyme therapy for coeliac disease (2011), South Afr. J. Sci., 107, 75-79.
[Buddrick 2015] Buddrick, O.; Cornell, H.J.; Small, D.M. Reduction of toxic gliadin content of wholegrain bread by the enzyme caricain (2015), Food Chem., 170, 343-347.
[Liu 2018] Liu, J.; Sharma, A.; Niewiara, M.; Singh, R.; Ming, R.; Yu, Q. Papain-like cysteine proteases in Carica papaya lineage-specific gene duplication and expansion (2018), BMC Genomics, 19, 26 .